Organism: Homo sapiens
Source: CORUM
Cell line: HEK293T cells
Purification: coimmunoprecipitation
Reference: PMID 26311497

Subunits (2):
- PAQR3 (progestin and adipoQ receptor family member 3): Progestin and adipoQ receptor family member 3
- SCAP (SREBF chaperone): Sterol regulatory element-binding protein cleavage-activating protein

Complex: PAQR3-SCAP-complex
PAQR3 interacts with Scap/SREBP and promotes localization of Scap/SREBP in the Golgi, resulting in enhanced SREBP processing and cellular cholesterol level.
Functions: Golgi apparatus; cholesterol homeostasis
